Organism: Homo sapiens

Regulation collected from pathway and interaction resources:
- MAP4K2 (Mitogen-activated protein kinase kinase kinase kinase 2) activates [this gene product] [PhosphoSite, SIGNOR; PMID 17323924, 21044959, 31843888]
- NEK6 (Serine/threonine-protein kinase Nek6) activates [this gene product] [PhosphoSite, SIGNOR, SPIKE; PMID 31843888, 17145710, 17353931]
- MAP4K1 (Mitogen-activated protein kinase kinase kinase kinase 1) activates [this gene product] [PhosphoSite, SIGNOR; PMID 31843888]
- PIM1 (Serine/threonine-protein kinase pim-1) activates [this gene product] [PhosphoSite, SIGNOR; PMID 31843888]
- PIM2 (Serine/threonine-protein kinase pim-2) activates [this gene product] [PhosphoSite, SIGNOR; PMID 31843888]
- PIM3 (Serine/threonine-protein kinase pim-3) activates [this gene product] [PhosphoSite, SIGNOR; PMID 31843888]
- UBE3A (Ubiquitin-protein ligase E3A) inhibits [this gene product] [BioGRID, SIGNOR, Wang; PMID 28559284]
- Signalling regulators without a cited paper, each acts on [this gene product]: PRKACA [PhosphoSite]
- Signalling regulators without a cited paper, each inhibits [this gene product]: SNCA [Wang]
- AR (Androgen receptor) regulates transcription of [this gene product] [HTRIdb; PMID 20610535]
- Small molecules without a cited paper, each acts on [this gene product]: 11556711, 25183872, 387447 [CancerDrugsDB]
- Phosphorylation at Ser361 by MAP4K1 [PhosphoSite, SIGNOR; PMID 31843888]; MAP4K2 [PhosphoSite, SIGNOR; PMID 31843888]; PIM2 [PhosphoSite, SIGNOR; PMID 31843888]; PIM1 [PhosphoSite, SIGNOR; PMID 31843888]; PIM3 [PhosphoSite, SIGNOR; PMID 31843888]; NEK6 [PhosphoSite, SIGNOR; PMID 31843888]; PRKACA [PhosphoSite]
- Binding partners, no direction known: ADRM1 [HINT, HPRD, IntAct, SPIKE, Wang; PMID 16990800, 33961781]; BAG1 [HINT, HuRI, InnateDB, IntAct; PMID 33961781, 25416956, 25036637, 32296183]; CFTR [HINT, SPIKE; PMID 17110338, 29924966, 17145710]; FKBP8 [HINT, Lit-BM-17; PMID 19546213, 17573772, 25036637]; NDRG1 [HPRD, SPIKE; PMID 17220478, 17145710]; PAAF1 [HINT, IntAct, SPIKE, Wang; PMID 17353931, 33961781, 35271311, 17145710]; PSMA1 [Macrophage, Wang; PMID 15653075, 9620878, 9741626]; PSMA2 [Macrophage, Wang; PMID 15653075, 9620878, 9741626]; PSMA3 [Macrophage, Wang; PMID 15653075, 9620878, 9741626]; PSMA4 [Macrophage, Wang; PMID 15653075, 9620878, 9741626]; PSMA5 [Macrophage, Wang; PMID 15653075, 9620878, 9741626]; PSMA6 [Macrophage, Wang; PMID 15653075, 9620878, 9741626]; PSMA7 [HINT, Macrophage, Wang; PMID 30479383, 35271311, 35477760, 15653075, 9620878, 9741626]; PSMB1 [Macrophage, Wang; PMID 15653075, 9620878, 9741626]; PSMB10 [Macrophage, Wang; PMID 15653075]; PSMB2 [HINT, Macrophage, Wang; PMID 35271311, 35858375, 15653075, 9620878, 9741626]; PSMB3 [Macrophage, Wang; PMID 15653075, 9620878, 9741626]; PSMB4 [HINT, Macrophage, Wang; PMID 28539385, 35271311, 15653075, 9620878, 9741626]; PSMB5 [Macrophage, Wang; PMID 15653075, 9620878, 9741626]; PSMB6 [Macrophage, Wang; PMID 15653075, 9620878, 9741626]; PSMB7 [Macrophage, Wang; PMID 15653075, 9620878, 9741626]; PSMB8 [Macrophage, Wang; PMID 15653075, 9620878, 9741626]; PSMB9 [Macrophage, Wang; PMID 15653075]; PSMC1 [HINT, HPRD, HuRI, IntAct, Macrophage, SPIKE, Wang; PMID 10625621, 19490896, 22901813, 26496610, 27428775, 27791164, 28292943, 28689658, 29636472, 30217970, 30479383, 32783951, 33961781, 35271311, 35477760, 35858375, 16189514, 19060904, 25416956, 32296183, 9476896]; PSMC2 [HINT, HPRD, HuRI, IntAct, Macrophage, SPIKE, Wang; PMID 10625621, 22901813, 27428775, 27791164, 28292943, 29636472, 30479383, 32783951, 33961781, 35271311, 35477760, 35858375, 32296183, 9476896, 16189514]; PSMC3 [HINT, Macrophage, Wang; PMID 33961781, 35271311, 9476896]; PSMC4 [HINT, IntAct, Macrophage, SPIKE, Wang; PMID 17353931, 33961781, 35271311, 9476896, 17145710]; PSMC5 [HINT, IntAct, Macrophage, Wang; PMID 16763564, 19490896, 27791164, 28292943, 28689658, 30479383, 32783951, 33961781, 35271311, 35477760, 9476896]; PSMC6 [HINT, Macrophage, Wang; PMID 19490896, 33961781, 35271311, 9476896]; PSMD1 [HINT, Macrophage, Wang; PMID 27342858, 28292943, 30479383, 33961781, 35271311, 35477760, 9476896]
- Binding partners, no direction known: PSMD10 [HINT, IntAct, SPIKE, Wang; PMID 17353931, 33961781, 35271311, 17145710]; PSMD11 [HINT, Macrophage, Wang; PMID 27342858, 33961781, 35271311, 9476896]; PSMD12 [HINT, Wang; PMID 33961781, 35271311]; PSMD13 [HINT, IntAct, Macrophage, SPIKE, Wang; PMID 17353931, 33961781, 35271311, 9476896]; PSMD14 [HINT, Wang; PMID 26496610, 33961781]; [this gene product] [HPRD, NetPath; PMID 12692129, 15485837]; PSMD3 [HINT, IntAct, Macrophage, Wang; PMID 33961781, 35271311, 25036637, 9476896]; PSMD4 [HINT, IntAct, Lit-BM-17, Macrophage, SPIKE, Wang; PMID 16990800, 33961781, 35271311, 25036637, 24256120, 9476896]; PSMD5 [HINT, HPRD, Macrophage, SPIKE, Wang; PMID 10625621, 19490896, 33961781, 9476896, 16189514]; PSMD6 [HINT, IntAct, Macrophage, SPIKE, Wang; PMID 17353931, 28292943, 33961781, 35271311, 9476896, 17145710]; PSMD7 [HINT, Macrophage, Wang; PMID 19615732, 33961781, 35271311, 9476896]; PSMD8 [Macrophage, Wang; PMID 9476896]; PTN [HPRD, SPIKE; PMID 16169070, 16713569]; RAD23B [SPIKE, Wang; PMID 16713569]; TNFRSF1A [HINT, HPRD, Lit-BM-17, NetPath, SPIKE; PMID 7601280, 9126987, 15485837, 16189514]; TRAF6 [HINT, SPIKE; PMID 14743216, 17353931, 17145710]; UBB [DIP, HINT; PMID 26912900, 30479383]; UBC [DIP, HINT; PMID 26912900, 12938929, 28190767, 30664872]; UBE3C [BioGRID, HINT, HPRD, Wang; PMID 24158444, 11278995, 12692129, 35271311]; UBLCP1 [BioGRID, HINT, HPRD, HuRI, IntAct, SPIKE; PMID 28292943, 23667555, 27880917, 28539385, 33961781, 16189514, 25416956, 32296183, 17145710]; UBQLN1 [SPIKE, Wang; PMID 16713569]; UCHL5 [HINT, IntAct, SPIKE, Wang; PMID 16990800, 18922472, 19490896, 19615732, 33961781, 35271311]; UNC119 [HPRD, SPIKE; PMID 16169070]; ZBTB16 [HPRD, SPIKE; PMID 16169070]

Intercellular roles and location: ecm, intracellular, transmembrane
NetPath pathways: Tumor necrosis factor (TNF) alpha

Target: PSMD2
Identifier: Q13200
Protein name: 26S proteasome non-ATPase regulatory subunit 2